# probable transcriptional regulator (PA3778)

Organism: Pseudomonas aeruginosa PAO1
Location: Cytoplasmic
General function: regulation of transcription, DNA-templated
Specific function: sequence-specific DNA binding transcription factor activity

## Gene Ontology
Function: sequence-specific DNA binding transcription factor activity
Process: regulation of transcription, DNA-templated